Malondialdehyde
Gallus gallus, Comparative Toxicogenomics Database, MeSH D008315

Effects on cell and tissue processes:
- 3-methyladenine promotes the reaction [[arsenite results in increased detection of oxidative stress] which results in increased abundance of Malondialdehyde], in Embryo, Nonmammalian, Hepatocytes, Cells, Cultured (PMID 31546213)
- Acetylcysteine inhibits the reaction [[decamethrin results in increased detection of oxidative stress] which results in increased abundance of Malondialdehyde], in Liver (PMID 35055458)
- Acetylcysteine inhibits the reaction [[decamethrin results in increased detection of oxidative stress] which results in increased abundance of Malondialdehyde], in Kidney (PMID 35055458)
- [Arsenic results in increased detection of oxidative stress] which results in increased abundance of Malondialdehyde, in Liver (PMID 37201840)
- [arsenite affects detection of oxidative stress] which results in increased abundance of Malondialdehyde, in Thalamus (PMID 32302855)
- arsenite promotes the reaction [[Copper affects detection of oxidative stress] which results in increased abundance of Malondialdehyde], in Thalamus (PMID 32302855)
- [arsenite results in increased detection of oxidative stress] which results in increased abundance of Malondialdehyde, in Liver (PMID 31546213)
- [arsenite results in increased detection of oxidative stress] which results in increased abundance of Malondialdehyde, in Embryo, Nonmammalian, Hepatocytes, Cells, Cultured (PMID 31546213)
- asiatic acid inhibits the reaction [[lipopolysaccharide, E coli O55-B5 results in increased detection of oxidative stress] which results in increased abundance of Malondialdehyde], in Kidney (PMID 36244460)
- [[bisphenol A co-treated with Selenium deficiency] results in increased detection of oxidative stress] which results in increased abundance of Malondialdehyde, in Arteries (PMID 37012668)
- [bisphenol A results in increased detection of oxidative stress] which results in increased abundance of Malondialdehyde, in Arteries (PMID 37012668)
- [Cadmium results in increased detection of oxidative stress] which results in increased abundance of Malondialdehyde, in Pancreas (PMID 28994040)
- [Cadmium results in increased detection of oxidative stress] which results in increased abundance of Malondialdehyde, in Heart (PMID 32062552)
- [Copper affects detection of oxidative stress] which results in increased abundance of Malondialdehyde, in Thalamus (PMID 32302855)
- Copper promotes the reaction [[arsenite affects detection of oxidative stress] which results in increased abundance of Malondialdehyde], in Thalamus (PMID 32302855)
- [decamethrin results in increased detection of oxidative stress] which results in increased abundance of Malondialdehyde, in Liver (PMID 35055458)
- [decamethrin results in increased detection of oxidative stress] which results in increased abundance of Malondialdehyde, in Kidney (PMID 35055458)
- [lipopolysaccharide, E coli O55-B5 results in increased detection of oxidative stress] which results in increased abundance of Malondialdehyde, in Kidney (PMID 36244460)
- [Selenium deficiency results in increased detection of oxidative stress] which results in increased abundance of Malondialdehyde, in Arteries (PMID 37012668)
- Selenium inhibits the reaction [[Cadmium results in increased detection of oxidative stress] which results in increased abundance of Malondialdehyde], in Pancreas (PMID 28994040)
- [Thiram results in increased detection of oxidative stress] which results in increased abundance of Malondialdehyde, in Heart (PMID 36288636)
- [3-methyladenine affects lipid catabolic process] which results in decreased abundance of Malondialdehyde, in Embryo, Nonmammalian, Hepatocytes, Cells, Cultured, Intracellular Space (PMID 35051378)
- Acetylcysteine inhibits the reaction [[Arsenic Trioxide results in increased lipid catabolic process] which results in increased abundance of Malondialdehyde], in Hepatocytes, Cells, Cultured (PMID 31442540)
- [Ammonia results in increased lipid catabolic process] which results in increased abundance of Malondialdehyde, in Liver (PMID 31863799)
- [[Arsanilic Acid results in increased abundance of Arsenic] which affects lipid catabolic process] which results in increased abundance of Malondialdehyde, in Liver (PMID 33518152)
- [[Arsanilic Acid results in increased abundance of Arsenic] which affects lipid catabolic process] which results in increased abundance of Malondialdehyde, in Kidney (PMID 33518152)
- [Arsenic Trioxide affects lipid catabolic process] which results in increased abundance of Malondialdehyde, in Rectum (PMID 31473897)
- [Arsenic Trioxide affects lipid catabolic process] which results in increased abundance of Malondialdehyde, in Embryo, Nonmammalian, Hepatocytes, Cells, Cultured, Intracellular Space (PMID 35051378)
- [[Arsenic Trioxide co-treated with Copper Sulfate] affects lipid catabolic process] which results in increased abundance of Malondialdehyde, in Rectum (PMID 31473897)
- [Arsenic Trioxide results in increased lipid catabolic process] which results in increased abundance of Malondialdehyde, in Hepatocytes, Cells, Cultured (PMID 31442540)
- [bisphenol A affects lipid catabolic process] which results in increased abundance of Malondialdehyde, in Embryo, Nonmammalian, Liver (PMID 33571611)
- [bisphenol A affects lipid catabolic process] which results in increased abundance of Malondialdehyde, in Ovary (PMID 34363818)
- [[bisphenol A co-treated with Dietary Fats] affects lipid catabolic process] which results in increased abundance of Malondialdehyde, in Abdominal Fat (PMID 33010594)
- [carvacrol affects lipid catabolic process] which results in increased abundance of Malondialdehyde, in Embryo, Nonmammalian, Liver (PMID 33571611)
- [Copper Sulfate affects lipid catabolic process] which results in increased abundance of Malondialdehyde, in Rectum (PMID 31473897)
- [Estradiol affects lipid catabolic process] which results in increased abundance of Malondialdehyde, in Embryo, Nonmammalian, Liver (PMID 33571611)
- [Genistein affects lipid catabolic process] which results in decreased abundance of Malondialdehyde, in Ovary (PMID 34363818)
- [Selenium deficiency affects lipid catabolic process] which results in increased abundance of Malondialdehyde, in Heart (PMID 34116104)
- Sirolimus inhibits the reaction [[Arsenic Trioxide affects lipid catabolic process] which results in increased abundance of Malondialdehyde], in Embryo, Nonmammalian, Hepatocytes, Cells, Cultured, Intracellular Space (PMID 35051378)
- [[4-(6-bromo-1,3-benzodioxol-5-yl)-3a,4,5,9b-3H-cyclopenta(c)quinoline co-treated with bisphenol A] results in increased lipid oxidation] which results in increased abundance of Malondialdehyde, in Hepatocytes, Cell Line, Tumor (PMID 37454720)
- Acetylcysteine inhibits the reaction [[T-2 Toxin results in increased lipid oxidation] which results in increased abundance of Malondialdehyde], in Growth Plate, Chondrocytes, Cells, Cultured (PMID 21796648)
- [Arsenic results in increased lipid oxidation] which results in increased abundance of Malondialdehyde, in Liver, Cell Line, Tumor (PMID 37201840)
- [Arsenic Trioxide results in increased lipid oxidation] which results in increased abundance of Malondialdehyde, in Heart (PMID 28054265)
- [Arsenic Trioxide results in increased lipid oxidation] which results in increased abundance of Malondialdehyde, in Spleen (PMID 28454103)
- [Arsenic Trioxide results in increased lipid oxidation] which results in increased abundance of Malondialdehyde, in Thymus Gland (PMID 28454103)
- [Arsenic Trioxide results in increased lipid oxidation] which results in increased abundance of Malondialdehyde, in Bursa of Fabricius (PMID 28454103)
- [Arsenic Trioxide results in increased lipid oxidation] which results in increased abundance of Malondialdehyde, in Muscle, Skeletal (PMID 28755286)
- [bisphenol A results in increased lipid oxidation] which results in increased abundance of Malondialdehyde, in Liver (PMID 37454720)
- [bisphenol A results in increased lipid oxidation] which results in increased abundance of Malondialdehyde, in Hepatocytes, Cell Line, Tumor (PMID 37454720)
- [[Cadmium Chloride results in increased abundance of Cadmium] which results in increased lipid oxidation] which results in increased abundance of Malondialdehyde, in Serum (PMID 36435000)
- [[Cadmium Chloride results in increased abundance of Cadmium] which results in increased lipid oxidation] which results in increased abundance of Malondialdehyde, in Ovum (PMID 36435000)
- Chloroquine inhibits the reaction [[Arsenic results in increased lipid oxidation] which results in increased abundance of Malondialdehyde], in Liver, Cell Line, Tumor (PMID 37201840)
- [chromium hexavalent ion results in increased lipid oxidation] which results in increased abundance of Malondialdehyde, in Liver (PMID 28321998)
- Deferoxamine inhibits the reaction [[Arsenic results in increased lipid oxidation] which results in increased abundance of Malondialdehyde], in Liver, Cell Line, Tumor (PMID 37201840)
- [[Environmental Pollutants results in increased abundance of Polystyrenes] which results in increased lipid oxidation] which results in increased abundance of Malondialdehyde, in Lung (PMID 36205374)
- ferrostatin-1 inhibits the reaction [[Arsenic results in increased lipid oxidation] which results in increased abundance of Malondialdehyde], in Liver, Cell Line, Tumor (PMID 37201840)
- Selenium inhibits the reaction [[chromium hexavalent ion results in increased lipid oxidation] which results in increased abundance of Malondialdehyde], in Liver (PMID 28321998)
- [Sodium Selenite results in increased abundance of Selenium] affects the reaction [[[Cadmium Chloride results in increased abundance of Cadmium] which results in increased lipid oxidation] which results in increased abundance of Malondialdehyde], in Ovum (PMID 36435000)
- [[Sodium Selenite results in increased abundance of Selenium] which results in increased lipid oxidation] which results in decreased abundance of Malondialdehyde, in Ovum (PMID 36435000)
- [Streptozocin results in increased lipid oxidation] which results in increased abundance of Malondialdehyde, in Embryo, Nonmammalian (PMID 38037266)
- [T-2 Toxin results in increased lipid oxidation] which results in increased abundance of Malondialdehyde, in Growth Plate, Chondrocytes, Cells, Cultured (PMID 21796648)
- Vitamin K 1 inhibits the reaction [[Streptozocin results in increased lipid oxidation] which results in increased abundance of Malondialdehyde], in Embryo, Nonmammalian (PMID 38037266)
- [bisphenol A results in increased positive regulation of cellular response to oxidative stress] which results in increased abundance of Malondialdehyde, in Neutrophils (PMID 35483150)
- Eucalyptol inhibits the reaction [[bisphenol A results in increased positive regulation of cellular response to oxidative stress] which results in increased abundance of Malondialdehyde], in Neutrophils (PMID 35483150)
- Sodium Selenite inhibits the reaction [[T-2 Toxin results in increased positive regulation of reactive oxygen species biosynthetic process] which results in increased abundance of Malondialdehyde], in Cell Line (PMID 37951346)
- [T-2 Toxin results in increased positive regulation of reactive oxygen species biosynthetic process] which results in increased abundance of Malondialdehyde, in Cell Line (PMID 37951346)
- bisphenol A promotes the reaction [[Selenium deficiency results in increased reactive oxygen species metabolic process] which results in increased abundance of Malondialdehyde], in Thymus Gland (PMID 39095152)
- bisphenol A promotes the reaction [[Selenium deficiency results in increased reactive oxygen species metabolic process] which results in increased abundance of Malondialdehyde], in Lymphocytes, Cell Line, Tumor (PMID 39095152)
- [bisphenol A results in increased reactive oxygen species metabolic process] which results in increased abundance of Malondialdehyde, in Thymus Gland (PMID 39095152)
- [bisphenol A results in increased reactive oxygen species metabolic process] which results in increased abundance of Malondialdehyde, in Lymphocytes, Cell Line, Tumor (PMID 39095152)
- Selenium deficiency promotes the reaction [[bisphenol A results in increased reactive oxygen species metabolic process] which results in increased abundance of Malondialdehyde], in Thymus Gland (PMID 39095152)
- Selenium deficiency promotes the reaction [[bisphenol A results in increased reactive oxygen species metabolic process] which results in increased abundance of Malondialdehyde], in Lymphocytes, Cell Line, Tumor (PMID 39095152)
- [Selenium deficiency results in increased reactive oxygen species metabolic process] which results in increased abundance of Malondialdehyde, in Thymus Gland (PMID 39095152)
- [Selenium deficiency results in increased reactive oxygen species metabolic process] which results in increased abundance of Malondialdehyde, in Lymphocytes, Cell Line, Tumor (PMID 39095152)
